Members of one enzyme class:

- Transferred entry: 7.1.1.9 (cytochrome-c oxidase)
- Transferred entry: 1.7.2.1 (nitrite reductase (NO-forming))

These make up enzyme class EC 1.9.3.-: Oxidoreductases > Acting on a heme group of donors > With oxygen as acceptor.
